Curated chemical-gene interactions, Comparative Toxicogenomics Database (part 45 of 50)
Organism: Mus musculus

- [Ethanol co-treated with the compound] results in increased positive regulation of I-kappaB kinase/NF-kappaB signaling, in Hepatocytes, Cell Line, Macrophages, Cell Line, Tumor (PMID 35526736)
- flavokawain A inhibits the reaction [the compound affects positive regulation of I-kappaB kinase/NF-kappaB signaling], in Macrophages, Cell Line, Tumor (PMID 23727179)
- the compound affects positive regulation of I-kappaB kinase/NF-kappaB signaling, in Macrophages, Cell Line, Tumor (PMID 23727179, 23774260)
- the compound affects positive regulation of I-kappaB kinase/NF-kappaB signaling, in Macrophages, Cell Line (PMID 23352929)
- the compound affects positive regulation of I-kappaB kinase/NF-kappaB signaling, in Microglia, Cell Line (PMID 24365262)
- the compound results in increased positive regulation of I-kappaB kinase/NF-kappaB signaling, in RAW 264.7 Cells (PMID 23535395, 28906110, 29906494)
- Plant Extracts inhibits the reaction [the compound affects positive regulation of I-kappaB kinase/NF-kappaB signaling], in Macrophages, Cell Line (PMID 23352929)
- Plant Oils inhibits the reaction [the compound results in increased positive regulation of I-kappaB kinase/NF-kappaB signaling], in RAW 264.7 Cells (PMID 28906110)
- scutellarein tetramethyl ether inhibits the reaction [the compound results in increased positive regulation of I-kappaB kinase/NF-kappaB signaling], in RAW 264.7 Cells (PMID 23535395)
- tanshinone analog inhibits the reaction [the compound results in increased positive regulation of I-kappaB kinase/NF-kappaB signaling], in RAW 264.7 Cells (PMID 29906494)
- 2'-hydroxyflavanone inhibits the reaction [the compound results in increased positive regulation of inflammatory response], in RAW 264.7 Cells (PMID 32800949)
- [Acetylcysteine results in decreased abundance of Reactive Oxygen Species] inhibits the reaction [the compound promotes the reaction [Polystyrenes results in increased positive regulation of inflammatory response]], in RAW 264.7 Cells (PMID 35833596)
- [Acetylcysteine results in decreased abundance of Reactive Oxygen Species] inhibits the reaction [Polystyrenes promotes the reaction [the compound results in increased positive regulation of inflammatory response]], in RAW 264.7 Cells (PMID 35833596)
- apigenin-6,8-di-C-glycopyranoside inhibits the reaction [the compound results in increased positive regulation of inflammatory response], in Liver (PMID 31350693)
- Benzofurans analog inhibits the reaction [the compound results in increased positive regulation of inflammatory response], in RAW 264.7 Cells (PMID 30696844)
- Bile Acids and Salts analog inhibits the reaction [the compound results in increased positive regulation of inflammatory response], in RAW 264.7 Cells (PMID 32738331)
- cudratricusxanthone A inhibits the reaction [the compound results in increased positive regulation of inflammatory response], in Liver (PMID 31350693)
- Dexamethasone inhibits the reaction [the compound results in increased positive regulation of inflammatory response], in RAW 264.7 Cells (PMID 32738331)
- DSF-27 compound inhibits the reaction [[the compound results in increased activity of SYK protein] which affects positive regulation of inflammatory response], in Microglia, Cell Line (PMID 24486434)
- ginsenoside Re inhibits the reaction [the compound results in increased positive regulation of inflammatory response], in Microglia, Cell Line (PMID 23102375)
- kaempferol inhibits the reaction [the compound results in increased positive regulation of inflammatory response], in Lung (PMID 36243145)
- the compound affects positive regulation of inflammatory response, in Macrophages, Cell Line (PMID 23348408, 23352929, 23791078)
- the compound promotes the reaction [Polystyrenes results in increased positive regulation of inflammatory response], in RAW 264.7 Cells (PMID 35833596)
- [the compound results in increased activity of SYK protein] which affects positive regulation of inflammatory response, in Microglia, Cell Line (PMID 24486434)
- the compound results in increased positive regulation of inflammatory response, in Microglia, Cell Line (PMID 23102375, 36671029)
- the compound results in increased positive regulation of inflammatory response, in Liver (PMID 17661402, 31350693)
- the compound results in increased positive regulation of inflammatory response, in Lung (PMID 26540118, 36243145)
- the compound results in increased positive regulation of inflammatory response, in Aorta (PMID 29128401)
- the compound results in increased positive regulation of inflammatory response, in RAW 264.7 Cells (PMID 27170112, 29906494, 30696844)
- the compound results in increased positive regulation of inflammatory response, in Lung, Microvessels, Endothelial Cells (PMID 32062619)
- the compound results in increased positive regulation of inflammatory response, in Lung, Cell Line, Transformed (PMID 39142713)
- luteolin 3'-glucuronide inhibits the reaction [the compound results in increased positive regulation of inflammatory response], in RAW 264.7 Cells (PMID 27170112)
- luteolin-7-O-glucuronide inhibits the reaction [the compound results in increased positive regulation of inflammatory response], in RAW 264.7 Cells (PMID 27170112)
- MIR483 mRNA promotes the reaction [the compound results in increased positive regulation of inflammatory response], in Lung, Microvessels, Endothelial Cells (PMID 32062619)
- [MIR483 mRNA results in decreased expression of PIAS1 protein] promotes the reaction [the compound results in increased positive regulation of inflammatory response], in Lung, Microvessels, Endothelial Cells (PMID 32062619)
- patchouli alcohol inhibits the reaction [the compound affects positive regulation of inflammatory response], in Macrophages, Cell Line (PMID 23348408)
- PIAS1 protein inhibits the reaction [MIR483 mRNA promotes the reaction [the compound results in increased positive regulation of inflammatory response]], in Lung, Microvessels, Endothelial Cells (PMID 32062619)
- Plant Extracts inhibits the reaction [the compound affects positive regulation of inflammatory response], in Macrophages, Cell Line (PMID 23352929)
- Polystyrenes promotes the reaction [the compound results in increased positive regulation of inflammatory response], in RAW 264.7 Cells (PMID 35833596)
- Resveratrol analog inhibits the reaction [the compound affects positive regulation of inflammatory response], in Macrophages, Cell Line (PMID 23791078)
- scolymoside inhibits the reaction [the compound results in increased positive regulation of inflammatory response], in Liver (PMID 31350693)
- spinasterol inhibits the reaction [the compound results in increased positive regulation of inflammatory response], in Microglia, Cell Line (PMID 36671029)
- stigmast-7-enol inhibits the reaction [the compound results in increased positive regulation of inflammatory response], in Microglia, Cell Line (PMID 36671029)
- tanshinone analog inhibits the reaction [the compound results in increased positive regulation of inflammatory response], in RAW 264.7 Cells (PMID 29906494)
- timosaponin B-II inhibits the reaction [the compound results in increased positive regulation of inflammatory response], in Lung (PMID 26540118)
- USP7 protein promotes the reaction [the compound results in increased positive regulation of inflammatory response], in Lung, Cell Line, Transformed (PMID 39142713)
- bardoxolone methyl inhibits the reaction [the compound results in increased positive regulation of interleukin-10 production], in Macrophages (PMID 26918785)
- the compound results in increased positive regulation of interleukin-10 production, in Macrophages (PMID 26918785)
- the compound results in increased positive regulation of interleukin-12 production, in Bone Marrow, Dendritic Cells, Cells, Cultured (PMID 28811679)
- bardoxolone methyl inhibits the reaction [the compound results in increased positive regulation of interleukin-17 production], in Macrophages (PMID 26918785)
- the compound results in increased positive regulation of interleukin-17 production, in Macrophages (PMID 26918785)
- the compound affects positive regulation of interleukin-1 beta production, in Macrophages, Cell Line (PMID 23352929, 23791078)
- Plant Extracts inhibits the reaction [the compound affects positive regulation of interleukin-1 beta production], in Macrophages, Cell Line (PMID 23352929)
- Resveratrol analog inhibits the reaction [the compound affects positive regulation of interleukin-1 beta production], in Macrophages, Cell Line (PMID 23791078)
- bardoxolone methyl promotes the reaction [the compound results in increased positive regulation of interleukin-6 production], in Macrophages (PMID 26918785)
- the compound affects positive regulation of interleukin-6 production, in Macrophages, Cell Line (PMID 23348408)
- the compound results in increased positive regulation of interleukin-6 production, in Macrophages (PMID 26918785)
- patchouli alcohol inhibits the reaction [the compound affects positive regulation of interleukin-6 production], in Macrophages, Cell Line (PMID 23348408)
- alpha-chaconine inhibits the reaction [the compound results in increased positive regulation of JNK cascade], in Liver (PMID 25913072)
- licochalcone B analog inhibits the reaction [the compound results in increased positive regulation of JNK cascade], in Blood, Macrophages, Cell Line, Transformed (PMID 25451593)
- the compound affects positive regulation of JNK cascade, in Macrophages, Cell Line (PMID 22925919)
- [the compound co-treated with IFNG protein] results in increased positive regulation of JNK cascade, in Microglia, Cell Line, Transformed (PMID 23362215)
- the compound results in increased positive regulation of JNK cascade, in Microglia, Cell Line (PMID 23102375)
- the compound results in increased positive regulation of JNK cascade, in Cells, Cultured (PMID 24626144)
- the compound results in increased positive regulation of JNK cascade, in Blood, Macrophages, Cell Line, Transformed (PMID 25451593)
- the compound results in increased positive regulation of JNK cascade, in Blood, Macrophages, Cell Line (PMID 25451575)
- the compound results in increased positive regulation of JNK cascade, in Liver (PMID 25913072)
- the compound results in increased positive regulation of JNK cascade, in RAW 264.7 Cells (PMID 32187984)
- [the compound results in increased ubiquitination of TRAF6 protein] which affects positive regulation of JNK cascade, in Macrophages, Cell Line (PMID 22925919)
- luteolin-7-O-glucuronide inhibits the reaction [the compound results in increased positive regulation of JNK cascade], in RAW 264.7 Cells (PMID 32187984)
- Resveratrol inhibits the reaction [the compound affects positive regulation of JNK cascade], in Macrophages, Cell Line (PMID 22925919)
- Resveratrol inhibits the reaction [[the compound results in increased ubiquitination of TRAF6 protein] which affects positive regulation of JNK cascade], in Macrophages, Cell Line (PMID 22925919)
- 3-methylquercetin inhibits the reaction [the compound affects positive regulation of JUN kinase activity], in Macrophages, Cell Line, Tumor (PMID 23774260)
- flavokawain A inhibits the reaction [the compound affects positive regulation of JUN kinase activity], in Macrophages, Cell Line, Tumor (PMID 23727179)
- the compound affects positive regulation of JUN kinase activity, in Macrophages, Cell Line, Tumor (PMID 23727179, 23774260)
- the compound results in increased positive regulation of L-arginine import across plasma membrane, in Macrophages, Cell Line (PMID 23415871)
- nickel sulfate inhibits the reaction [the compound results in increased positive regulation of L-arginine import across plasma membrane], in Macrophages, Cell Line (PMID 23415871)
- Cilomilast inhibits the reaction [the compound results in increased positive regulation of lymphocyte migration], in Lung, Neutrophils (PMID 11907180)
- the compound results in increased positive regulation of lymphocyte migration, in Lung, Neutrophils (PMID 11907180)
- NVP ABE171 inhibits the reaction [the compound results in increased positive regulation of lymphocyte migration], in Lung, Neutrophils (PMID 11907180)
- the compound results in increased positive regulation of lymphocyte proliferation, in Lymphocytes (PMID 30536526)
- baicalein inhibits the reaction [the compound results in increased positive regulation of macrophage activation], in Lung (PMID 38664950)
- diallyl disulfide inhibits the reaction [[Ethanol co-treated with the compound] results in increased positive regulation of macrophage activation], in Macrophages, Cell Line, Tumor (PMID 35526736)
- Esculin inhibits the reaction [the compound results in increased positive regulation of macrophage activation], in Lung, RAW 264.7 Cells, Cell Line, Transformed (PMID 39142713)
- [Ethanol co-treated with the compound] results in increased positive regulation of macrophage activation, in Macrophages, Cell Line, Tumor (PMID 35526736)
- licochalcone B analog inhibits the reaction [the compound results in increased positive regulation of macrophage activation], in Blood, Macrophages, Cell Line, Transformed (PMID 25451593)
- [the compound co-treated with IFNG protein] results in increased positive regulation of macrophage activation, in Macrophages, Cell Line (PMID 23384249)
- [the compound co-treated with IFNG protein] results in increased positive regulation of macrophage activation, in Macrophages, Peritoneal, Cells, Cultured (PMID 29718165)
- the compound results in increased positive regulation of macrophage activation, in Blood, Macrophages, Cell Line, Transformed (PMID 25451593)
- the compound results in increased positive regulation of macrophage activation, in RAW 264.7 Cells (PMID 32339640, 33617879)
- the compound results in increased positive regulation of macrophage activation, in Lung, RAW 264.7 Cells, Cell Line, Transformed (PMID 39142713)
- the compound results in increased positive regulation of macrophage activation, in Lung (PMID 38664950)
- MAPK14 protein inhibits the reaction [Esculin inhibits the reaction [the compound results in increased positive regulation of macrophage activation]], in Lung, RAW 264.7 Cells, Cell Line, Transformed (PMID 39142713)
- USP7 protein promotes the reaction [the compound results in increased positive regulation of macrophage activation], in Lung, RAW 264.7 Cells, Cell Line, Transformed (PMID 39142713)
- caryophyllene inhibits the reaction [[the compound co-treated with Dietary Fats] results in increased positive regulation of macrophage chemotaxis], in Aorta (PMID 28624443)
- [the compound co-treated with Dietary Fats] results in increased positive regulation of macrophage chemotaxis, in Aorta (PMID 28624443)
- [the compound co-treated with IFNG protein] results in increased positive regulation of macrophage differentiation, in Macrophages, Cell Line (PMID 26748080)
- Ibuprofen inhibits the reaction [[the compound co-treated with Adenosine Triphosphate] results in increased positive regulation of macrophage migration], in Macrophages, Peritoneal, Cells, Cultured (PMID 36088791)
- [the compound co-treated with Adenosine Triphosphate] results in increased positive regulation of macrophage migration, in Macrophages, Peritoneal, Cells, Cultured (PMID 36088791)
- N-(1,2,3,5,6,7-hexahydro-S-indacen-4-ylcarbamoyl)-4-(2-hydroxy-2-propanyl)-2-furansulfonamide inhibits the reaction [[the compound co-treated with Adenosine Triphosphate] results in increased positive regulation of macrophage migration], in Macrophages, Peritoneal, Cells, Cultured (PMID 36088791)
- prim-O-glucosylcimifugin inhibits the reaction [[the compound co-treated with Adenosine Triphosphate] results in increased positive regulation of macrophage migration], in Macrophages, Peritoneal, Cells, Cultured (PMID 36088791)
- the compound results in increased positive regulation of MAPK cascade, in Macrophages (PMID 23106696)
- the compound results in increased positive regulation of MAPK cascade, in Cells, Cultured (PMID 23106696)
- Estradiol promotes the reaction [the compound results in increased positive regulation of MHC class II biosynthetic process], in Bone Marrow, Dendritic Cells, Cells, Cultured (PMID 28811679)
- the compound results in increased positive regulation of MHC class II biosynthetic process, in Bone Marrow, Dendritic Cells, Cells, Cultured (PMID 28811679)
- AGT protein modified form promotes the reaction [FXN gene mutant form promotes the reaction [the compound results in increased positive regulation of microglial cell activation]], in Cerebellum, Microglia (PMID 26954031)
- FXN gene mutant form promotes the reaction [the compound results in increased positive regulation of microglial cell activation], in Cerebellum, Microglia (PMID 26954031)
- gentiopicroside analog inhibits the reaction [the compound results in increased positive regulation of microglial cell activation], in Brain, Microglia, Cell Line (PMID 36878094)
- the compound results in increased positive regulation of microglial cell activation, in Cerebellum, Microglia (PMID 26954031)
- the compound results in increased positive regulation of microglial cell activation, in Hippocampus (PMID 34474083)
- the compound results in increased positive regulation of microglial cell activation, in Microglia (PMID 28512713)
- the compound results in increased positive regulation of microglial cell activation, in Brain, Microglia, Cell Line (PMID 36878094)
- the compound results in increased positive regulation of microglial cell activation, in Microglia, Cell Line (PMID 33602508, 35099110)
- the compound results in increased positive regulation of microglial cell activation, in Brain, Microglia (PMID 23000519)
- lycium barbarum polysaccharide inhibits the reaction [the compound results in increased positive regulation of microglial cell activation], in Cell Line, Microglia (PMID 35099110)
- matairesinol inhibits the reaction [the compound results in increased positive regulation of microglial cell activation], in Microglia (PMID 28512713)
- N-(oxo-5,6-dihydrophenanthridin-2-yl)-N,N-dimethylacetamide hydrochloride inhibits the reaction [the compound results in increased positive regulation of microglial cell activation], in Cerebellum, Microglia (PMID 26954031)
- panaxytriol inhibits the reaction [the compound results in increased positive regulation of microglial cell activation], in Microglia, Cell Line (PMID 33602508)
- protosappanin A inhibits the reaction [the compound results in increased positive regulation of microglial cell activation], in Brain, Microglia (PMID 23000519)
- the compound results in increased positive regulation of microglial cell migration, in Microglia (PMID 28512713)
- matairesinol inhibits the reaction [the compound results in increased positive regulation of microglial cell migration], in Microglia (PMID 28512713)
- ACOD1 protein promotes the reaction [the compound inhibits the reaction [Bongkrekic Acid inhibits the reaction [Rotenone results in decreased positive regulation of mitochondrial membrane potential]]], in RAW 264.7 Cells (PMID 26358042)
- the compound inhibits the reaction [Bongkrekic Acid inhibits the reaction [Rotenone results in decreased positive regulation of mitochondrial membrane potential]], in RAW 264.7 Cells (PMID 26358042)
- the compound inhibits the reaction [Bongkrekic Acid inhibits the reaction [Rotenone results in decreased positive regulation of mitochondrial membrane potential]], in Macrophages, Cells, Cultured (PMID 26358042)
- the compound results in decreased positive regulation of mitochondrial membrane potential, in Macrophages, Cell Line (PMID 25818598)
- the compound results in decreased positive regulation of mitochondrial membrane potential, in RAW 264.7 Cells (PMID 29906494)
- tanshinone analog inhibits the reaction [the compound results in decreased positive regulation of mitochondrial membrane potential], in RAW 264.7 Cells (PMID 29906494)
- dimemorfan inhibits the reaction [the compound results in increased positive regulation of monocyte chemotactic protein-1 production], in Microglia, Cell Line (PMID 18500357)
- the compound results in increased positive regulation of monocyte chemotactic protein-1 production, in Microglia, Cell Line (PMID 18500357)
- pyrrolidine dithiocarbamic acid inhibits the reaction [the compound results in increased positive regulation of monocyte chemotactic protein-1 production], in Microglia, Cell Line (PMID 18500357)
- the compound results in increased positive regulation of monocyte extravasation, in Myocardium (PMID 23170834)
- notoginsenoside R1 inhibits the reaction [the compound results in increased positive regulation of monocyte extravasation], in Myocardium (PMID 23170834)
- the compound results in increased positive regulation of myeloid dendritic cell activation, in Bone and Bones, Tibia, Femur, Bone Marrow, Dendritic Cells, Cells, Cultured (PMID 38823456)
- Quercetin inhibits the reaction [the compound results in increased positive regulation of myeloid dendritic cell activation], in Bone and Bones, Tibia, Femur, Bone Marrow, Dendritic Cells, Cells, Cultured (PMID 38823456)
- [Acetylcysteine results in decreased abundance of Reactive Oxygen Species] inhibits the reaction [the compound promotes the reaction [Polystyrenes results in increased positive regulation of necroptotic process]], in RAW 264.7 Cells (PMID 35833596)
- [Acetylcysteine results in decreased abundance of Reactive Oxygen Species] inhibits the reaction [Polystyrenes promotes the reaction [the compound results in increased positive regulation of necroptotic process]], in RAW 264.7 Cells (PMID 35833596)
- [the compound co-treated with benzyloxycarbonyl-valyl-alanyl-aspartic acid] results in increased positive regulation of necroptotic process, in RAW 264.7 Cells (PMID 29496522)
- the compound promotes the reaction [Polystyrenes results in increased positive regulation of necroptotic process], in RAW 264.7 Cells (PMID 35833596)
- the compound promotes the reaction [Polystyrenes results in increased positive regulation of necroptotic process], in Spleen (PMID 35833596)
- the compound results in increased positive regulation of necroptotic process, in RAW 264.7 Cells (PMID 35833596)
- the compound results in increased positive regulation of necroptotic process, in Spleen (PMID 35833596)
- necrostatin-1 inhibits the reaction [[the compound co-treated with benzyloxycarbonyl-valyl-alanyl-aspartic acid] results in increased positive regulation of necroptotic process], in RAW 264.7 Cells (PMID 29496522)
- necrostatin-1 inhibits the reaction [[triptolide co-treated with the compound] results in increased positive regulation of necroptotic process], in Liver (PMID 30633930)
- Polystyrenes promotes the reaction [the compound results in increased positive regulation of necroptotic process], in RAW 264.7 Cells (PMID 35833596)
- Polystyrenes promotes the reaction [the compound results in increased positive regulation of necroptotic process], in Spleen (PMID 35833596)
- [triptolide co-treated with the compound] results in increased positive regulation of necroptotic process, in Liver (PMID 30633930)
- the compound results in increased positive regulation of neuroinflammatory response, in Microglia, Cell Line (PMID 28991528)
- the compound results in increased positive regulation of neuroinflammatory response, in Neurons, Microglia, Cells, Cultured (PMID 23000519)
- protosappanin A inhibits the reaction [the compound results in increased positive regulation of neuroinflammatory response], in Microglia, Cell Line (PMID 28991528)
- protosappanin A inhibits the reaction [the compound results in increased positive regulation of neuroinflammatory response], in Neurons, Microglia, Cells, Cultured (PMID 23000519)
- [the compound co-treated with AGT protein modified form] results in increased positive regulation of neuron apoptotic process, in Cerebellum, Neurons (PMID 26954031)
- the compound results in increased positive regulation of neuron death, in Brain, Dopaminergic Neurons (PMID 30720180)
- the compound results in increased positive regulation of neutrophil activation, in Lung, Neutrophils (PMID 11907180)
- NVP ABE171 inhibits the reaction [the compound results in increased positive regulation of neutrophil activation], in Lung, Neutrophils (PMID 11907180)
- 4-hydroxy-3-(4-(2-hydroxyphenyl)phenyl)-6-oxo-7H-thieno(2,3-b)pyridine-5-carbonitrile inhibits the reaction [the compound results in increased positive regulation of neutrophil differentiation], in Blood (PMID 28096963)
- dorsomorphin inhibits the reaction [4-hydroxy-3-(4-(2-hydroxyphenyl)phenyl)-6-oxo-7H-thieno(2,3-b)pyridine-5-carbonitrile inhibits the reaction [the compound results in increased positive regulation of neutrophil differentiation]], in Blood (PMID 28096963)
- dorsomorphin inhibits the reaction [Metformin inhibits the reaction [the compound results in increased positive regulation of neutrophil differentiation]], in Blood (PMID 28096963)
- the compound results in increased positive regulation of neutrophil differentiation, in Blood (PMID 28096963)
- Metformin inhibits the reaction [the compound results in increased positive regulation of neutrophil differentiation], in Blood (PMID 28096963)
- baicalein inhibits the reaction [the compound results in increased positive regulation of neutrophil extravasation], in Lung (PMID 38664950)
- benzyloxycarbonyl-valyl-alanyl-aspartyl-fluoromethane inhibits the reaction [[triptolide co-treated with the compound] results in increased positive regulation of neutrophil extravasation], in Liver (PMID 30633930)
- Cilomilast inhibits the reaction [the compound results in increased positive regulation of neutrophil extravasation], in Lung, Neutrophils (PMID 11907180)
- Dexamethasone inhibits the reaction [the compound results in increased positive regulation of neutrophil extravasation], in Lung (PMID 35616142)
- dimemorfan inhibits the reaction [the compound results in increased positive regulation of neutrophil extravasation], in Lung (PMID 18500357)
- dimemorfan inhibits the reaction [the compound results in increased positive regulation of neutrophil extravasation], in Liver (PMID 18500357)
- fucoxanthin inhibits the reaction [the compound results in increased positive regulation of neutrophil extravasation], in Lung (PMID 35616142)
- IL17A protein promotes the reaction [the compound results in increased positive regulation of neutrophil extravasation], in Lung (PMID 28600744)
- the compound results in increased positive regulation of neutrophil extravasation, in Lung (PMID 18500357, 26600069, 28600744)
- the compound results in increased positive regulation of neutrophil extravasation, in Liver (PMID 18500357, 30633930)
- the compound results in increased positive regulation of neutrophil extravasation, in Myocardium (PMID 23170834)
- the compound results in increased positive regulation of neutrophil extravasation, in Lung, Neutrophils (PMID 11907180, 29335169, 33930521)
- necrostatin-1 inhibits the reaction [[triptolide co-treated with the compound] results in increased positive regulation of neutrophil extravasation], in Liver (PMID 30633930)
- notoginsenoside R1 inhibits the reaction [the compound results in increased positive regulation of neutrophil extravasation], in Myocardium (PMID 23170834)
- NVP ABE171 inhibits the reaction [the compound results in increased positive regulation of neutrophil extravasation], in Lung, Neutrophils (PMID 11907180)
- [triptolide co-treated with the compound] results in increased positive regulation of neutrophil extravasation, in Liver (PMID 30633930)
- USP18 protein inhibits the reaction [the compound results in increased positive regulation of neutrophil extravasation], in Lung, Neutrophils (PMID 33930521)
- 2'-hydroxyflavanone inhibits the reaction [the compound results in increased positive regulation of NF-kappaB transcription factor activity], in RAW 264.7 Cells (PMID 32800949)
- 3-methylquercetin inhibits the reaction [the compound affects positive regulation of NF-kappaB transcription factor activity], in Macrophages, Cell Line, Tumor (PMID 23774260)
- 5-hydroxy-3,6,7,8,3',4'-hexamethoxyflavone inhibits the reaction [the compound results in increased positive regulation of NF-kappaB transcription factor activity], in Microglia, Cell Line (PMID 23542513)
- 8-(3-chlorostyryl)caffeine inhibits the reaction [Cannabidiol analog inhibits the reaction [the compound results in increased positive regulation of NF-kappaB transcription factor activity]], in RAW 264.7 Cells (PMID 30796934)
- alpha-viniferin inhibits the reaction [the compound affects positive regulation of NF-kappaB transcription factor activity], in Microglia, Cell Line (PMID 24859013)
- beta-hydroxyisovalerylshikonin inhibits the reaction [the compound affects positive regulation of NF-kappaB transcription factor activity], in Microglia, Cell Line (PMID 24365262)
- Cannabidiol analog inhibits the reaction [the compound results in increased positive regulation of NF-kappaB transcription factor activity], in RAW 264.7 Cells (PMID 30796934)
- dimethylacetamide inhibits the reaction [the compound results in increased positive regulation of NF-kappaB transcription factor activity], in RAW 264.7 Cells (PMID 27782292)
- flavokawain A inhibits the reaction [the compound affects positive regulation of NF-kappaB transcription factor activity], in Macrophages, Cell Line, Tumor (PMID 23727179)

Compound: Lipopolysaccharides (MeSH D008070)
